MNXR109956: glucuronosyl-N-acetylgalactosaminyl-proteoglycan 4-beta-N-acetylgalactosaminyltransferase

Reaction: UDP (MNXM1102130) + G00161 (MNXM13322) = UDP-N-acetyl-D-galactosamine (MNXM730213) + G00180 (MNXM9297)
Not balanced or not checked.
Compounds:
- UDP (MNXM1102130; keggG:G10619)
- G00161 (MNXM13322; keggG:G00161)
- UDP-N-acetyl-D-galactosamine (MNXM730213; keggG:G10611)
- G00180 (MNXM9297; keggG:G00180)
EC numbers: 2.4.1.175 (glucuronosyl-N-acetylgalactosaminyl-proteoglycan 4-beta-N-acetylgalactosaminyltransferase)

The same reaction in each source database:
- KEGG R05934: UDP-N-acetyl-D-galactosamine + G00180 <=> UDP + G00161
